Caption: Role of the TSH receptor in the immunopathogenesis of Graves’ ophthalmopathy. Circulating TSH receptor autoantibodies of differing potency and affinities recognize the receptor on fibroblasts residing within the orbit. Ligation of the receptor results in activation of the phosphoinositide 3-kinase/Akt signaling cascade, as well as others including the adenylyl cyclase/cAMP pathway. This results in increased production of hyaluronic acid by these cells, with a subset exhibiting enhanced adipogenesis. IGF-1 and other growth factors within the orbit may act on the IGF-1 receptor to modulate these processes within the orbital fibroblasts. This results in accumulation of HA within the orbital tissues and expansion of the orbital fat volume, leading to the varied clinical expressions of the disease.
Paper: Immunopathogenesis of Graves’ ophthalmopathy: the role of the TSH receptor. Seethalakshmi Iyer, et al. Best Pract Res Clin Endocrinol Metab. ;26(3):281-289. PMC3361679, Figure 1
Pathway figure: Role of the TSH receptor in the immunopathogenesis of Graves’ ophthalmopathy
